MNXR146044: phosphatidylinositol-4,5-bisphosphate 3-kinase

Reaction: H(+) (MNXM1) + ATP (MNXM3) + 1-Phosphatidyl-D-myo-inositol 4,5-bisphosphate (MNXM732417) = ADP (MNXM40333) + Phosphatidylinositol-3,4,5-trisphosphate (MNXM726366)
Mass and charge balanced.
EC numbers: 2.7.1.153 (phosphatidylinositol-4,5-bisphosphate 3-kinase)

The same reaction in each source database:
- SABIO-RK 4221: ATP + 1-Phosphatidyl-D-myo-inositol 4,5-bisphosphate = ADP + Phosphatidylinositol-3,4,5-trisphosphate
